A mathematical model (Mammalia)

Compartments: cell (size 1) GO:0005623

Rules and equations
- d(v)/dt = 0.04 * v^2 + 5 * v + 140 - u + i
- d(u)/dt = a * (b * v - u)

Parameters
a = 0.03; b = 0.25; c = -52; d = 0; Vthresh = 30; i = 0; v = -64; u = -16

Events
- event_0000001: when v > Vthresh, set v = c, u = u + d
- event_0000003: when time > 20 and time < 25, set i = -15
- event_0000004: when time >= 25, set i = 0

This is Izhikevich2004_SpikingNeurons_reboundBurst (BioModels BIOMD0000000131).

Organism: Mammalia
Publication: PMID 15484883
Annotated as: GO:0042391, GO:0001508, GO:0019228

This a model from the article:
Which model to use for cortical spiking neurons?
Izhikevich EM. IEEE Trans Neural Netw. 2004 Sep;15(5):1063-70. 15484883 ,
Abstract:
We discuss the biological plausibility and computational efficiency of some of the most useful models of spiking and bursting neurons. We compare their applicability to large-scale simulations of cortical neural networks.
The model is according to the paper Which Model to Use for Cortical Spiking Neurons? Figure1(N) rebound burst has been reproduced by MathSBML. The ODE and the parameters values are taken from the a paper Simple Model of Spiking Neurons The original format of the models are encoded in the MATLAB format existed in the ModelDB with Accession number 39948 Figure1 are the simulation results of the same model with different choices of parameters and different stimulus function or events. a=0.03; b=0.25; c=-52; d=0;V=-64; u=b*V;